The Syp pathway and conserved syp enhancer sequences
The syp Enhancer Sequence Plays a Key Role in Transcriptional Activation by the σ54-Dependent Response Regulator SypG and in Biofilm Formation and Host Colonization by Vibrio fischeri. Valerie A. Ray, et al. J Bacteriol. 2013 Dec;195(23):5402-5412. PMC3837961, F1

The Syp pathway and conserved syp enhancer sequences. (A) The syp locus contains 18 genes (gray arrows) involved in the regulation, production, and transport of a polysaccharide necessary for biofilm formation and host colonization. The syp locus contains four operons with σ54-dependent promoters (bent arrows) located upstream of sypA, sypI, sypM, and sypP. The syp locus is transcriptionally controlled by the sensor kinase RscS (dark gray rectangle with white letters on the top of the diagram) and the response regulator (RR) SypG (gray rectangle, black letters). The RR SypE (gray hexagon) inhibits biofilm formation by inhibiting the activity of SypA (black oval), which functions downstream of syp transcription and is required for biofilm formation. Upon activation, RscS inactivates SypE's inhibitory activity, and SypA is able to promote biofilm formation. The gene directly upstream of the syp locus, VF_A1019 (white block arrow), also has an SE sequence associated with it (not shown). (B) The nucleotide sequence of each syp enhancer is shown, with the inverted repeat underlined and in bold. Note that sypI contains two tandem SE sequences (SE-I-up and SE-I-down).
